PCDHGA2
Type: protein
Organism: Homo sapiens
Identifier: Q9Y5H1
Protein name: Protocadherin gamma-A2

Curated causal relations that act on it:
- PCDHA10 (Protocadherin alpha-10) up-regulates the activity of PCDHGA2 by binding.
  Evidence (PMID 16697637; Homo sapiens, central nervous system): The clustered protocadherins comprise the largest subfamily of the cadherin superfamily and are predominantly expressed in the nervous system. Pcdh-alpha proteins interact with beta1-integrin to promote cell adhesion. They also form oligomers with Pcdh-gamma proteins at the same membrane sites.
- PCDHA2 (Protocadherin alpha-2) up-regulates the activity of PCDHGA2 by binding.
  Evidence (PMID 16697637; Homo sapiens, central nervous system): The clustered protocadherins comprise the largest subfamily of the cadherin superfamily and are predominantly expressed in the nervous system. Pcdh-alpha proteins interact with beta1-integrin to promote cell adhesion. They also form oligomers with Pcdh-gamma proteins at the same membrane sites.